Relations of Homo sapiens LCN12 in Comparative Toxicogenomics Database, through Pathway Commons
Gene-to-gene relations here were derived automatically, often by joining two papers through a shared chemical. They need not mean that one gene acts on the other.

LCN12 has its expression controlled by PPARA [PMID 19710929].
LCN12 is affected by 2,3,7,8-tetrachlorodibenzodioxine [PMID 20106945, 21632981, 32109520]; N-Nitrosopyrrolidine [PMID 32234424]; O-methyleugenol [PMID 32234424]; benzo[a]pyrene [PMID 22316170, 32234424]; cyclosporin A [PMID 20106945]; pirinixic acid [PMID 19710929]; sodium arsenite [PMID 29319823, 34032870]; urethane [PMID 28818685]; valproic acid [PMID 29154799].